phenanthrene
Chrysemys picta, Comparative Toxicogenomics Database, MeSH C031181

Interactions in context:
- phenanthrene inhibits the reaction [[6-fluorotestosterone co-treated with Norgestrel] binds to and results in increased activity of AR protein] (PMID 33049310)
- phenanthrene binds to and results in increased activity of ESR1 protein (PMID 33049310)
